RAD51: pathway-derived functional interactions
Reactome functional interaction network. Organism: Homo sapiens.

RAD51 is acted on by [activation, catalysis] CHEK1.
RAD51 is acted on by [activation, same complex, shared input] RAD51C.
RAD51 is acted on by [activation] MND1, PSMC3IP, TEX15.
RAD51 is acted on by [catalysis, same complex, shared input] BLM, RMI1, RMI2, TOP3A.
RAD51 is acted on by [catalysis] EME1, ERCC1, ERCC4, GEN1, MUS81, RTEL1, SLX1A, SLX4, SPIDR.
RAD51 is functionally linked, without direction, to [same complex, same reaction, shared input] FIGNL1, FIRRM.
RAD51 is functionally linked, without direction, to [same complex, shared input] ATM, ATR, ATRIP, BARD1, BRCA1, BRCA2, BRIP1, CDK4, DMC1, DNA2, EXO1, H2AX, H3-4, H4C1, HUS1, KAT5, MRE11, NBN, PALB2, PCNA, RAD1, RAD17, RAD50, RAD51AP1, RAD51B, RAD51D, RAD52, RAD9A, RAD9B, RBBP8, RFC2, RFC3, RFC4, RFC5, RHNO1, RPA1, RPA2, RPA3, SEM1, TOPBP1, WRN, XRCC2, XRCC3.
RAD51 is functionally linked, without direction, to [shared input] MSH4, MSH5.